Nitroimidazoles
organism not stated, Comparative Toxicogenomics Database, MeSH D009593

Interactions in context:
- XDH protein results in increased reduction of Nitroimidazoles (PMID 6897358)
